guanosine(34) in tRNA (cpd41929) in ModelSEED biochemistry

Consumed in:
- Base Q + guanosine(34) in tRNA <=> Guanine + queuosine(34) in tRNA (rxn49081)
- 7-Aminomethyl-7-carbaguanine + guanosine(34) in tRNA <=> Guanine + 7-aminomethyl-7-carbaguanosine(34) in tRNA (rxn49596)